Organism: Homo sapiens
Source: CORUM
Cell line: human fibroblasts
Purification: coimmunoprecipitation
Reference: PMID 8560263

Subunits (2):
- CDK2 (cyclin dependent kinase 2): Cyclin-dependent kinase 2
- CCNE1 (cyclin E1): G1/S-specific cyclin-E1

Complex: CCNE1-CDK2 complex
Functions: G1/S transition of mitotic cell cycle; cell cycle
